Regulon: PdxR regulon
Organism: Anaerocellum thermophilum DSM 6725
Source: RegPrecise 3
Regulator type: Transcription factor
Size: 3 genes in 2 operons
Method: comparative genomics reconstruction; positions are relative to the first gene's start codon
Biological process: Pyridoxine biosynthesis
Effector: Pyridoxal-5-phosphate
Regulator family: GntR/MocR
Regulator locus tag: Athe_1910
Regulog: PdxR - Thermoanaerobacterales

Regulated operons:
- pdxR. Site: CGTATCGATATA-(72)-TGTATCGATACA at -79 (score 9.9). Genes: pdxR (Athe_1910): Pyridoxine biosynthesis transcriptional regulator PdxR, GntR family.
- pdxS-pdxT. Site: TGTATCGATACA-(72)-TATATCGATACG at -109 (score 11.2). Genes: pdxS (Athe_1909): Pyridoxine biosynthesis glutamine amidotransferase, synthase subunit (EC 2.4.2.-); pdxT (Athe_1908): Pyridoxine biosynthesis glutamine amidotransferase, glutaminase subunit (EC 2.4.2.-).
